Possible Mus musculus genes, matched automatically to the figure's text: Nlrp3, Il1, Ctnnb1

Caption: Schematic representation of the pathological mechanisms driving emphysema and the therapeutic actions of Ang-(1-7). On the left, the cycle of alveolar destruction induced by elastase is depicted, where inflammatory mediators activate senescence pathways, which in turn amplify inflammation. This vicious cycle leads to persistent tissue damage and ineffective repair. On the right, Ang-(1-7) exerts robust therapeutic effects by markedly reducing inflammatory mediators and senescence markers, suppressing NF-κB signaling, and activating the β-catenin pathway, which may contribute to the inhibition of NF-κB and plays a critical role in promoting effective alveolar regeneration. These findings highlight the powerful pro-regenerative and anti-inflammatory potential of Ang-(1-7) in the context of chronic lung injury
Paper: Oral Angiotensin-(1-7) formulation after established elastase-induced emphysema suppresses inflammation and restores lung architecture. Giselle Santos Magalhaes, et al. Front Pharmacol. 2025;16(NA). PMC12213791, F6
Pathway figure: Pathological mechanisms driving emphysema and the therapeutic actions of Ang-(1-7)
